Pathway figure: Shifts in principal plant metabolites and metabolic pathways in response to heat stress reported in 22 ecometabolomic studies
Paper: Ecometabolomics for a Better Understanding of Plant Responses and Acclimation to Abiotic Factors Linked to Global Change. Jordi Sardans, et al. Metabolites. 2020 Jun;10(6):239. PMC7345909, F2

Caption: Shifts in principal plant metabolites and metabolic pathways in response to heat stress reported in 22 ecometabolomic studies. The numbers within the squares are the numbers of reports describing changes in photosynthetic tissue metabolite concentration and/or pathway activity under heat stress. Red numbers within red squares indicate significant increases; black numbers within black squares indicate significant decreases. Red arrows indicate upregulation of the metabolic pathway.
